Relations of Homo sapiens cadaverine(2+) in HumanCyc, through Pathway Commons
The pairs below are inferred automatically from reactions and complexes. Any citations are for those, not for the pair itself.

cadaverine(2+) is used to produce 5-ammoniopentanal; ammonium; hydrogen peroxide.